Text mining of the figure suggests these Homo sapiens genes: DEGS1, SHPK, ARAF, BRAF, RAF1, RPN1, TWIST1

Caption: Simplified model of abscisic acid (ABA) signal transduction and regulatory mechanisms in stomatal closure discussed herein.A reconstitutable ABA signaling module is enclosed in a red rectangle. Positive regulators of ABA signaling are presented in green boxes. Negative regulators of ABA signal transduction are presented in red ovals. Arrows indicate activation and bars indicate downregulation. Solid lines represent regulation pathways predicted to be direct, and dashed lines represent some of the unknown pathways that remain to be investigated further. ABA-bound PYR/PYL receptors inhibit PP2C phosphatase activity leading OST1/SnRK2.6 kinase activation by clade-B3 Raf-like M3Ks in guard cells. The S-type anion channel SLAC1, the R-type anion channel QUAC1/AtALMT12 and other diverse targets not shown here are activated via phosphorylation by the OST1/SnRK2.6, SnRK2.2 and SnRK2.3 protein kinases, thus triggering stomatal closure. Note that additional phosphorylation targets of SnRK2 protein kinases are required for stomatal closure and many of these remain to be identified. PP2Cs downregulate SnRK2 protein kinases and also additional targets (not shown), including SLAC1, thus preventing non-specific Ca2+-induced S-type anion channel activation by calcium-dependent protein kinase (CPKs). L-CYSTEINE DESULFHYDRASE 1 (DES1) mediates ABA-induced hydrogen sulfide (H2S) production, and then H2S persulfidates OST1/SnRK2.6 on cysteine residues to enhance OST1 kinase activity. OST1/SnRK2.6 kinase is inhibited by the SnRK2-interacting calcium sensor (SCS). CARK1 phosphorylates PYR/PYL/RCAR receptors to enhance ABA signal transduction. The stability of PYR/PYL/RCARs receptors is regulated by ALIX-mediated protein degradation. A PP2C-GEF-ROP control loop can ensure the off/on regulation of ABA signal transduction, with ABA triggering GEF trafficking to the prevacuolar compartment for degradation through CPK phosphorylation of GEF, thus removing ROP activity. EAR1 enhances PP2C phosphatase activity to repress ABA signal transduction, and PUB12/13, RGLG1/5 and BPMs regulate PP2C stability through the ubiquitin-26S proteasome pathway. ABA inhibits RGLG1 myristoylation through an unknown mechanism to promote its nuclear localization and PP2CA degradation.
Paper: Signaling mechanisms in abscisic acid-mediated stomatal closure. Po-Kai Hsu, et al. Plant J. ;105(2):307-321. PMC7902384, F1
Pathway figure: Simplified model of abscisic acid (ABA) signal transduction and regulatory mechanisms in stomatal closure discussed herein.A reconstitutable ABA signaling module is enclosed in a red rectangle
